Regulon: BPSL1304 regulon
Species: Burkholderia vietnamiensis G4
Database: RegPrecise 3
Biological process: Sugar utilization
Regulator family: LacI
Regulator locus tag: Bcep1808_1143
Regulog: BPSL1304 - Burkholderia
Regulator type: Transcription factor
Regulation mode: repressor
Size: 6 genes in 1 operons
Method: comparative genomics reconstruction; positions are relative to the first gene's start codon

Regulated operons:
Operon BPSL1304-RSc1791-RSc1792-RSc1793-RSc1794-RSc1795
  Site: CGCCGAAAACGTTTACATCG at -29 (score 6.3)
  BPSL1304 (Bcep1808_1143): Predicted sugar utilization transcriptional regulator, LacI family
  RSc1791 (Bcep1808_1142): Predicted sugar ABC transporter, substrate-binding protein
  RSc1792 (Bcep1808_1141): Predicted sugar ABC transporter, permease protein 1
  RSc1793 (Bcep1808_1140): Predicted sugar ABC transporter, permease protein 2
  RSc1794 (Bcep1808_1139): Predicted sugar ABC transporter, ATP-binding protein
  RSc1795 (Bcep1808_1138): 3',5'-cyclic-nucleotide phosphodiesterase (EC 3.1.4.17)
